MNXR196217: R08821

Reaction: Betanidin + 2 H(+) + H2O = leucodopachrome + betalamic acid
Mass and charge balanced.

The same reaction in each source database:
- ModelSEED rxn15805 (R08821): H+ + Leucodopachrome + Betalamic acid = H2O + Betanidin
